Fluoxetine
Macaca mulatta, Comparative Toxicogenomics Database, MeSH D005473

Interactions in context:
- MAOA gene polymorphism affects the susceptibility to Fluoxetine (PMID 25369145)

Effects on cell and tissue processes:
- Fluoxetine affects social behavior (PMID 26905291)
- MAOA polymorphism affects the reaction [Fluoxetine affects social behavior] (PMID 26905291)
